Curated chemical-gene interactions, Comparative Toxicogenomics Database (part 24 of 24)
Organism: Homo sapiens

- [NOG protein co-treated with the compound co-treated with dorsomorphin co-treated with 4-(5-benzo(1,3)dioxol-5-yl-4-pyridin-2-yl-1H-imidazol-2-yl)benzamide] results in increased expression of TNFRSF10C mRNA (PMID 27188386)
- [NOG protein co-treated with the compound co-treated with dorsomorphin co-treated with 4-(5-benzo(1,3)dioxol-5-yl-4-pyridin-2-yl-1H-imidazol-2-yl)benzamide] results in increased expression of TNFRSF10D mRNA (PMID 27188386)
- [NOG protein co-treated with the compound co-treated with dorsomorphin co-treated with 4-(5-benzo(1,3)dioxol-5-yl-4-pyridin-2-yl-1H-imidazol-2-yl)benzamide] results in increased expression of TNFRSF11B mRNA (PMID 27188386)
- [NOG protein co-treated with the compound co-treated with dorsomorphin co-treated with 4-(5-benzo(1,3)dioxol-5-yl-4-pyridin-2-yl-1H-imidazol-2-yl)benzamide] results in increased expression of TNFRSF12A mRNA (PMID 27188386)
- [NOG protein co-treated with the compound co-treated with dorsomorphin co-treated with 4-(5-benzo(1,3)dioxol-5-yl-4-pyridin-2-yl-1H-imidazol-2-yl)benzamide] results in increased expression of TNFRSF21 mRNA (PMID 27188386)
- [NOG protein co-treated with the compound co-treated with dorsomorphin co-treated with 4-(5-benzo(1,3)dioxol-5-yl-4-pyridin-2-yl-1H-imidazol-2-yl)benzamide] results in increased expression of TNFSF15 mRNA (PMID 27188386)
- [NOG protein co-treated with the compound co-treated with dorsomorphin co-treated with 4-(5-benzo(1,3)dioxol-5-yl-4-pyridin-2-yl-1H-imidazol-2-yl)benzamide] results in increased expression of TNFSF9 mRNA (PMID 27188386)
- [NOG protein co-treated with the compound co-treated with dorsomorphin co-treated with 4-(5-benzo(1,3)dioxol-5-yl-4-pyridin-2-yl-1H-imidazol-2-yl)benzamide] results in increased expression of TNIK mRNA (PMID 27188386)
- [NOG protein co-treated with the compound co-treated with dorsomorphin co-treated with 4-(5-benzo(1,3)dioxol-5-yl-4-pyridin-2-yl-1H-imidazol-2-yl)benzamide] results in increased expression of TNNT2 mRNA (PMID 27188386)
- [NOG protein co-treated with the compound co-treated with dorsomorphin co-treated with 4-(5-benzo(1,3)dioxol-5-yl-4-pyridin-2-yl-1H-imidazol-2-yl)benzamide] results in increased expression of TNPO1 mRNA (PMID 27188386)
- [NOG protein co-treated with the compound co-treated with dorsomorphin co-treated with 4-(5-benzo(1,3)dioxol-5-yl-4-pyridin-2-yl-1H-imidazol-2-yl)benzamide] results in increased expression of TOX4 mRNA (PMID 27188386)
- [NOG protein co-treated with the compound co-treated with dorsomorphin co-treated with 4-(5-benzo(1,3)dioxol-5-yl-4-pyridin-2-yl-1H-imidazol-2-yl)benzamide] results in increased expression of TP53I3 mRNA (PMID 27188386)
- [NOG protein co-treated with the compound co-treated with dorsomorphin co-treated with 4-(5-benzo(1,3)dioxol-5-yl-4-pyridin-2-yl-1H-imidazol-2-yl)benzamide] results in increased expression of TP53TG1 mRNA (PMID 27188386)
- [NOG protein co-treated with the compound co-treated with dorsomorphin co-treated with 4-(5-benzo(1,3)dioxol-5-yl-4-pyridin-2-yl-1H-imidazol-2-yl)benzamide] results in increased expression of TP63 mRNA (PMID 27188386)
- [NOG protein co-treated with the compound co-treated with dorsomorphin co-treated with 4-(5-benzo(1,3)dioxol-5-yl-4-pyridin-2-yl-1H-imidazol-2-yl)benzamide] results in increased expression of TPCN2 mRNA (PMID 27188386)
- [NOG protein co-treated with the compound co-treated with dorsomorphin co-treated with 4-(5-benzo(1,3)dioxol-5-yl-4-pyridin-2-yl-1H-imidazol-2-yl)benzamide] results in increased expression of TPD52L1 mRNA (PMID 27188386)
- [NOG protein co-treated with the compound co-treated with dorsomorphin co-treated with 4-(5-benzo(1,3)dioxol-5-yl-4-pyridin-2-yl-1H-imidazol-2-yl)benzamide] results in increased expression of TPK1 mRNA (PMID 27188386)
- [NOG protein co-treated with the compound co-treated with dorsomorphin co-treated with 4-(5-benzo(1,3)dioxol-5-yl-4-pyridin-2-yl-1H-imidazol-2-yl)benzamide] results in increased expression of TPM1 mRNA (PMID 27188386)
- [NOG protein co-treated with the compound co-treated with dorsomorphin co-treated with 4-(5-benzo(1,3)dioxol-5-yl-4-pyridin-2-yl-1H-imidazol-2-yl)benzamide] results in increased expression of TPP1 mRNA (PMID 27188386)
- [NOG protein co-treated with the compound co-treated with dorsomorphin co-treated with 4-(5-benzo(1,3)dioxol-5-yl-4-pyridin-2-yl-1H-imidazol-2-yl)benzamide] results in increased expression of TRADD mRNA (PMID 27188386)
- [NOG protein co-treated with the compound co-treated with dorsomorphin co-treated with 4-(5-benzo(1,3)dioxol-5-yl-4-pyridin-2-yl-1H-imidazol-2-yl)benzamide] results in increased expression of TRAK2 mRNA (PMID 27188386)
- [NOG protein co-treated with the compound co-treated with dorsomorphin co-treated with 4-(5-benzo(1,3)dioxol-5-yl-4-pyridin-2-yl-1H-imidazol-2-yl)benzamide] results in increased expression of TRAM2 mRNA (PMID 27188386)
- [NOG protein co-treated with the compound co-treated with dorsomorphin co-treated with 4-(5-benzo(1,3)dioxol-5-yl-4-pyridin-2-yl-1H-imidazol-2-yl)benzamide] results in increased expression of TRBC1 mRNA (PMID 27188386)
- [NOG protein co-treated with the compound co-treated with dorsomorphin co-treated with 4-(5-benzo(1,3)dioxol-5-yl-4-pyridin-2-yl-1H-imidazol-2-yl)benzamide] results in increased expression of TRHDE mRNA (PMID 27188386)
- [NOG protein co-treated with the compound co-treated with dorsomorphin co-treated with 4-(5-benzo(1,3)dioxol-5-yl-4-pyridin-2-yl-1H-imidazol-2-yl)benzamide] results in increased expression of TRIB3 mRNA (PMID 27188386)
- [NOG protein co-treated with the compound co-treated with dorsomorphin co-treated with 4-(5-benzo(1,3)dioxol-5-yl-4-pyridin-2-yl-1H-imidazol-2-yl)benzamide] results in increased expression of TRIM38 mRNA (PMID 27188386)
- [NOG protein co-treated with the compound co-treated with dorsomorphin co-treated with 4-(5-benzo(1,3)dioxol-5-yl-4-pyridin-2-yl-1H-imidazol-2-yl)benzamide] results in increased expression of TRIM5 mRNA (PMID 27188386)
- [NOG protein co-treated with the compound co-treated with dorsomorphin co-treated with 4-(5-benzo(1,3)dioxol-5-yl-4-pyridin-2-yl-1H-imidazol-2-yl)benzamide] results in increased expression of TRIM62 mRNA (PMID 27188386)
- [NOG protein co-treated with the compound co-treated with dorsomorphin co-treated with 4-(5-benzo(1,3)dioxol-5-yl-4-pyridin-2-yl-1H-imidazol-2-yl)benzamide] results in increased expression of TRIM69 mRNA (PMID 27188386)
- [NOG protein co-treated with the compound co-treated with dorsomorphin co-treated with 4-(5-benzo(1,3)dioxol-5-yl-4-pyridin-2-yl-1H-imidazol-2-yl)benzamide] results in increased expression of TRIM6 mRNA (PMID 27188386)
- [NOG protein co-treated with the compound co-treated with dorsomorphin co-treated with 4-(5-benzo(1,3)dioxol-5-yl-4-pyridin-2-yl-1H-imidazol-2-yl)benzamide] results in increased expression of TRIML2 mRNA (PMID 27188386)
- [NOG protein co-treated with the compound co-treated with dorsomorphin co-treated with 4-(5-benzo(1,3)dioxol-5-yl-4-pyridin-2-yl-1H-imidazol-2-yl)benzamide] results in increased expression of TRIO mRNA (PMID 27188386)
- [NOG protein co-treated with the compound co-treated with dorsomorphin co-treated with 4-(5-benzo(1,3)dioxol-5-yl-4-pyridin-2-yl-1H-imidazol-2-yl)benzamide] results in increased expression of TRIP6 mRNA (PMID 27188386)
- [NOG protein co-treated with the compound co-treated with dorsomorphin co-treated with 4-(5-benzo(1,3)dioxol-5-yl-4-pyridin-2-yl-1H-imidazol-2-yl)benzamide] results in increased expression of TRMO mRNA (PMID 27188386)
- [NOG protein co-treated with the compound co-treated with dorsomorphin co-treated with 4-(5-benzo(1,3)dioxol-5-yl-4-pyridin-2-yl-1H-imidazol-2-yl)benzamide] results in increased expression of TRNP1 mRNA (PMID 27188386)
- [NOG protein co-treated with the compound co-treated with dorsomorphin co-treated with 4-(5-benzo(1,3)dioxol-5-yl-4-pyridin-2-yl-1H-imidazol-2-yl)benzamide] results in increased expression of TRPS1 mRNA (PMID 27188386)
- [NOG protein co-treated with the compound co-treated with dorsomorphin co-treated with 4-(5-benzo(1,3)dioxol-5-yl-4-pyridin-2-yl-1H-imidazol-2-yl)benzamide] results in increased expression of TSC22D2 mRNA (PMID 27188386)
- [NOG protein co-treated with the compound co-treated with dorsomorphin co-treated with 4-(5-benzo(1,3)dioxol-5-yl-4-pyridin-2-yl-1H-imidazol-2-yl)benzamide] results in increased expression of TSHZ1 mRNA (PMID 27188386)
- [NOG protein co-treated with the compound co-treated with dorsomorphin co-treated with 4-(5-benzo(1,3)dioxol-5-yl-4-pyridin-2-yl-1H-imidazol-2-yl)benzamide] results in increased expression of TSLP mRNA (PMID 27188386)
- [NOG protein co-treated with the compound co-treated with dorsomorphin co-treated with 4-(5-benzo(1,3)dioxol-5-yl-4-pyridin-2-yl-1H-imidazol-2-yl)benzamide] results in increased expression of TSPAN4 mRNA (PMID 27188386)
- [NOG protein co-treated with the compound co-treated with dorsomorphin co-treated with 4-(5-benzo(1,3)dioxol-5-yl-4-pyridin-2-yl-1H-imidazol-2-yl)benzamide] results in increased expression of TTC5 mRNA (PMID 27188386)
- [NOG protein co-treated with the compound co-treated with dorsomorphin co-treated with 4-(5-benzo(1,3)dioxol-5-yl-4-pyridin-2-yl-1H-imidazol-2-yl)benzamide] results in increased expression of TTC9 mRNA (PMID 27188386)
- [NOG protein co-treated with the compound co-treated with dorsomorphin co-treated with 4-(5-benzo(1,3)dioxol-5-yl-4-pyridin-2-yl-1H-imidazol-2-yl)benzamide] results in increased expression of TTR mRNA (PMID 27188386)
- [NOG protein co-treated with the compound co-treated with dorsomorphin co-treated with 4-(5-benzo(1,3)dioxol-5-yl-4-pyridin-2-yl-1H-imidazol-2-yl)benzamide] results in increased expression of TUBB2A mRNA (PMID 27188386)
- [NOG protein co-treated with the compound co-treated with dorsomorphin co-treated with 4-(5-benzo(1,3)dioxol-5-yl-4-pyridin-2-yl-1H-imidazol-2-yl)benzamide] results in increased expression of TUBB6 mRNA (PMID 27188386)
- [NOG protein co-treated with the compound co-treated with dorsomorphin co-treated with 4-(5-benzo(1,3)dioxol-5-yl-4-pyridin-2-yl-1H-imidazol-2-yl)benzamide] results in increased expression of TWIST1 mRNA (PMID 27188386)
- [NOG protein co-treated with the compound co-treated with dorsomorphin co-treated with 4-(5-benzo(1,3)dioxol-5-yl-4-pyridin-2-yl-1H-imidazol-2-yl)benzamide] results in increased expression of TXN mRNA (PMID 27188386)
- [NOG protein co-treated with the compound co-treated with dorsomorphin co-treated with 4-(5-benzo(1,3)dioxol-5-yl-4-pyridin-2-yl-1H-imidazol-2-yl)benzamide] results in increased expression of TXNRD1 mRNA (PMID 27188386)
- [NOG protein co-treated with the compound co-treated with dorsomorphin co-treated with 4-(5-benzo(1,3)dioxol-5-yl-4-pyridin-2-yl-1H-imidazol-2-yl)benzamide] results in increased expression of UBE2Q2 mRNA (PMID 27188386)
- [NOG protein co-treated with the compound co-treated with dorsomorphin co-treated with 4-(5-benzo(1,3)dioxol-5-yl-4-pyridin-2-yl-1H-imidazol-2-yl)benzamide] results in increased expression of UCHL1 mRNA (PMID 27188386)
- [NOG protein co-treated with the compound co-treated with dorsomorphin co-treated with 4-(5-benzo(1,3)dioxol-5-yl-4-pyridin-2-yl-1H-imidazol-2-yl)benzamide] results in increased expression of UCHL3 mRNA (PMID 27188386)
- [NOG protein co-treated with the compound co-treated with dorsomorphin co-treated with 4-(5-benzo(1,3)dioxol-5-yl-4-pyridin-2-yl-1H-imidazol-2-yl)benzamide] results in increased expression of UFD1 mRNA (PMID 27188386)
- [NOG protein co-treated with the compound co-treated with dorsomorphin co-treated with 4-(5-benzo(1,3)dioxol-5-yl-4-pyridin-2-yl-1H-imidazol-2-yl)benzamide] results in increased expression of UFM1 mRNA (PMID 27188386)
- [NOG protein co-treated with the compound co-treated with dorsomorphin co-treated with 4-(5-benzo(1,3)dioxol-5-yl-4-pyridin-2-yl-1H-imidazol-2-yl)benzamide] results in increased expression of UGCG mRNA (PMID 27188386)
- [NOG protein co-treated with the compound co-treated with dorsomorphin co-treated with 4-(5-benzo(1,3)dioxol-5-yl-4-pyridin-2-yl-1H-imidazol-2-yl)benzamide] results in increased expression of UNC5C mRNA (PMID 27188386)
- [NOG protein co-treated with the compound co-treated with dorsomorphin co-treated with 4-(5-benzo(1,3)dioxol-5-yl-4-pyridin-2-yl-1H-imidazol-2-yl)benzamide] results in increased expression of UNC93A mRNA (PMID 27188386)
- [NOG protein co-treated with the compound co-treated with dorsomorphin co-treated with 4-(5-benzo(1,3)dioxol-5-yl-4-pyridin-2-yl-1H-imidazol-2-yl)benzamide] results in increased expression of UNKL mRNA (PMID 27188386)
- [NOG protein co-treated with the compound co-treated with dorsomorphin co-treated with 4-(5-benzo(1,3)dioxol-5-yl-4-pyridin-2-yl-1H-imidazol-2-yl)benzamide] results in increased expression of USP15 mRNA (PMID 27188386)
- [NOG protein co-treated with the compound co-treated with dorsomorphin co-treated with 4-(5-benzo(1,3)dioxol-5-yl-4-pyridin-2-yl-1H-imidazol-2-yl)benzamide] results in increased expression of USP25 mRNA (PMID 27188386)
- [NOG protein co-treated with the compound co-treated with dorsomorphin co-treated with 4-(5-benzo(1,3)dioxol-5-yl-4-pyridin-2-yl-1H-imidazol-2-yl)benzamide] results in increased expression of USP28 mRNA (PMID 27188386)
- [NOG protein co-treated with the compound co-treated with dorsomorphin co-treated with 4-(5-benzo(1,3)dioxol-5-yl-4-pyridin-2-yl-1H-imidazol-2-yl)benzamide] results in increased expression of USP43 mRNA (PMID 27188386)
- [NOG protein co-treated with the compound co-treated with dorsomorphin co-treated with 4-(5-benzo(1,3)dioxol-5-yl-4-pyridin-2-yl-1H-imidazol-2-yl)benzamide] results in increased expression of UTP25 mRNA (PMID 27188386)
- [NOG protein co-treated with the compound co-treated with dorsomorphin co-treated with 4-(5-benzo(1,3)dioxol-5-yl-4-pyridin-2-yl-1H-imidazol-2-yl)benzamide] results in increased expression of UTRN mRNA (PMID 27188386)
- [NOG protein co-treated with the compound co-treated with dorsomorphin co-treated with 4-(5-benzo(1,3)dioxol-5-yl-4-pyridin-2-yl-1H-imidazol-2-yl)benzamide] results in increased expression of VAMP5 mRNA (PMID 27188386)
- [NOG protein co-treated with the compound co-treated with dorsomorphin co-treated with 4-(5-benzo(1,3)dioxol-5-yl-4-pyridin-2-yl-1H-imidazol-2-yl)benzamide] results in increased expression of VAMP7 mRNA (PMID 27188386)
- [NOG protein co-treated with the compound co-treated with dorsomorphin co-treated with 4-(5-benzo(1,3)dioxol-5-yl-4-pyridin-2-yl-1H-imidazol-2-yl)benzamide] results in increased expression of VAMP8 mRNA (PMID 27188386)
- [NOG protein co-treated with the compound co-treated with dorsomorphin co-treated with 4-(5-benzo(1,3)dioxol-5-yl-4-pyridin-2-yl-1H-imidazol-2-yl)benzamide] results in increased expression of VANGL1 mRNA (PMID 27188386)
- [NOG protein co-treated with the compound co-treated with dorsomorphin co-treated with 4-(5-benzo(1,3)dioxol-5-yl-4-pyridin-2-yl-1H-imidazol-2-yl)benzamide] results in increased expression of VAV3 mRNA (PMID 27188386)
- [NOG protein co-treated with the compound co-treated with dorsomorphin co-treated with 4-(5-benzo(1,3)dioxol-5-yl-4-pyridin-2-yl-1H-imidazol-2-yl)benzamide] results in increased expression of VGLL1 mRNA (PMID 27188386)
- [NOG protein co-treated with the compound co-treated with dorsomorphin co-treated with 4-(5-benzo(1,3)dioxol-5-yl-4-pyridin-2-yl-1H-imidazol-2-yl)benzamide] results in increased expression of VGLL3 mRNA (PMID 27188386)
- [NOG protein co-treated with the compound co-treated with dorsomorphin co-treated with 4-(5-benzo(1,3)dioxol-5-yl-4-pyridin-2-yl-1H-imidazol-2-yl)benzamide] results in increased expression of VHRT mRNA (PMID 27188386)
- [NOG protein co-treated with the compound co-treated with dorsomorphin co-treated with 4-(5-benzo(1,3)dioxol-5-yl-4-pyridin-2-yl-1H-imidazol-2-yl)benzamide] results in increased expression of VIM mRNA (PMID 27188386)
- [NOG protein co-treated with the compound co-treated with dorsomorphin co-treated with 4-(5-benzo(1,3)dioxol-5-yl-4-pyridin-2-yl-1H-imidazol-2-yl)benzamide] results in increased expression of VLDLR mRNA (PMID 27188386)
- [NOG protein co-treated with the compound co-treated with dorsomorphin co-treated with 4-(5-benzo(1,3)dioxol-5-yl-4-pyridin-2-yl-1H-imidazol-2-yl)benzamide] results in increased expression of VPS13C mRNA (PMID 27188386)
- [NOG protein co-treated with the compound co-treated with dorsomorphin co-treated with 4-(5-benzo(1,3)dioxol-5-yl-4-pyridin-2-yl-1H-imidazol-2-yl)benzamide] results in increased expression of VPS53 mRNA (PMID 27188386)
- [NOG protein co-treated with the compound co-treated with dorsomorphin co-treated with 4-(5-benzo(1,3)dioxol-5-yl-4-pyridin-2-yl-1H-imidazol-2-yl)benzamide] results in increased expression of VTCN1 mRNA (PMID 27188386)
- [NOG protein co-treated with the compound co-treated with dorsomorphin co-treated with 4-(5-benzo(1,3)dioxol-5-yl-4-pyridin-2-yl-1H-imidazol-2-yl)benzamide] results in increased expression of VWCE mRNA (PMID 27188386)
- [NOG protein co-treated with the compound co-treated with dorsomorphin co-treated with 4-(5-benzo(1,3)dioxol-5-yl-4-pyridin-2-yl-1H-imidazol-2-yl)benzamide] results in increased expression of WARS1 mRNA (PMID 27188386)
- [NOG protein co-treated with the compound co-treated with dorsomorphin co-treated with 4-(5-benzo(1,3)dioxol-5-yl-4-pyridin-2-yl-1H-imidazol-2-yl)benzamide] results in increased expression of WDFY3 mRNA (PMID 27188386)
- [NOG protein co-treated with the compound co-treated with dorsomorphin co-treated with 4-(5-benzo(1,3)dioxol-5-yl-4-pyridin-2-yl-1H-imidazol-2-yl)benzamide] results in increased expression of WDR1 mRNA (PMID 27188386)
- [NOG protein co-treated with the compound co-treated with dorsomorphin co-treated with 4-(5-benzo(1,3)dioxol-5-yl-4-pyridin-2-yl-1H-imidazol-2-yl)benzamide] results in increased expression of WFDC21P mRNA (PMID 27188386)
- [NOG protein co-treated with the compound co-treated with dorsomorphin co-treated with 4-(5-benzo(1,3)dioxol-5-yl-4-pyridin-2-yl-1H-imidazol-2-yl)benzamide] results in increased expression of WFDC2 mRNA (PMID 27188386)
- [NOG protein co-treated with the compound co-treated with dorsomorphin co-treated with 4-(5-benzo(1,3)dioxol-5-yl-4-pyridin-2-yl-1H-imidazol-2-yl)benzamide] results in increased expression of WHAMM mRNA (PMID 27188386)
- [NOG protein co-treated with the compound co-treated with dorsomorphin co-treated with 4-(5-benzo(1,3)dioxol-5-yl-4-pyridin-2-yl-1H-imidazol-2-yl)benzamide] results in increased expression of WLS mRNA (PMID 27188386)
- [NOG protein co-treated with the compound co-treated with dorsomorphin co-treated with 4-(5-benzo(1,3)dioxol-5-yl-4-pyridin-2-yl-1H-imidazol-2-yl)benzamide] results in increased expression of WNT2B mRNA (PMID 27188386)
- [NOG protein co-treated with the compound co-treated with dorsomorphin co-treated with 4-(5-benzo(1,3)dioxol-5-yl-4-pyridin-2-yl-1H-imidazol-2-yl)benzamide] results in increased expression of WNT3 mRNA (PMID 27188386)
- [NOG protein co-treated with the compound co-treated with dorsomorphin co-treated with 4-(5-benzo(1,3)dioxol-5-yl-4-pyridin-2-yl-1H-imidazol-2-yl)benzamide] results in increased expression of WNT4 mRNA (PMID 27188386)
- [NOG protein co-treated with the compound co-treated with dorsomorphin co-treated with 4-(5-benzo(1,3)dioxol-5-yl-4-pyridin-2-yl-1H-imidazol-2-yl)benzamide] results in increased expression of WNT5A mRNA (PMID 27188386)
- [NOG protein co-treated with the compound co-treated with dorsomorphin co-treated with 4-(5-benzo(1,3)dioxol-5-yl-4-pyridin-2-yl-1H-imidazol-2-yl)benzamide] results in increased expression of WNT6 mRNA (PMID 27188386)
- [NOG protein co-treated with the compound co-treated with dorsomorphin co-treated with 4-(5-benzo(1,3)dioxol-5-yl-4-pyridin-2-yl-1H-imidazol-2-yl)benzamide] results in increased expression of WWC1 mRNA (PMID 27188386)
- [NOG protein co-treated with the compound co-treated with dorsomorphin co-treated with 4-(5-benzo(1,3)dioxol-5-yl-4-pyridin-2-yl-1H-imidazol-2-yl)benzamide] results in increased expression of WWTR1 mRNA (PMID 27188386)
- [NOG protein co-treated with the compound co-treated with dorsomorphin co-treated with 4-(5-benzo(1,3)dioxol-5-yl-4-pyridin-2-yl-1H-imidazol-2-yl)benzamide] results in increased expression of XIST mRNA (PMID 27188386)
- [NOG protein co-treated with the compound co-treated with dorsomorphin co-treated with 4-(5-benzo(1,3)dioxol-5-yl-4-pyridin-2-yl-1H-imidazol-2-yl)benzamide] results in increased expression of XKR4 mRNA (PMID 27188386)
- [NOG protein co-treated with the compound co-treated with dorsomorphin co-treated with 4-(5-benzo(1,3)dioxol-5-yl-4-pyridin-2-yl-1H-imidazol-2-yl)benzamide] results in increased expression of YAP1 mRNA (PMID 27188386)
- [NOG protein co-treated with the compound co-treated with dorsomorphin co-treated with 4-(5-benzo(1,3)dioxol-5-yl-4-pyridin-2-yl-1H-imidazol-2-yl)benzamide] results in increased expression of YARS1 mRNA (PMID 27188386)
- [NOG protein co-treated with the compound co-treated with dorsomorphin co-treated with 4-(5-benzo(1,3)dioxol-5-yl-4-pyridin-2-yl-1H-imidazol-2-yl)benzamide] results in increased expression of YBX3 mRNA (PMID 27188386)
- [NOG protein co-treated with the compound co-treated with dorsomorphin co-treated with 4-(5-benzo(1,3)dioxol-5-yl-4-pyridin-2-yl-1H-imidazol-2-yl)benzamide] results in increased expression of YKT6 mRNA (PMID 27188386)
- [NOG protein co-treated with the compound co-treated with dorsomorphin co-treated with 4-(5-benzo(1,3)dioxol-5-yl-4-pyridin-2-yl-1H-imidazol-2-yl)benzamide] results in increased expression of ZBTB1 mRNA (PMID 27188386)
- [NOG protein co-treated with the compound co-treated with dorsomorphin co-treated with 4-(5-benzo(1,3)dioxol-5-yl-4-pyridin-2-yl-1H-imidazol-2-yl)benzamide] results in increased expression of ZBTB44 mRNA (PMID 27188386)
- [NOG protein co-treated with the compound co-treated with dorsomorphin co-treated with 4-(5-benzo(1,3)dioxol-5-yl-4-pyridin-2-yl-1H-imidazol-2-yl)benzamide] results in increased expression of ZDHHC13 mRNA (PMID 27188386)
- [NOG protein co-treated with the compound co-treated with dorsomorphin co-treated with 4-(5-benzo(1,3)dioxol-5-yl-4-pyridin-2-yl-1H-imidazol-2-yl)benzamide] results in increased expression of ZFHX3 mRNA (PMID 27188386)
- [NOG protein co-treated with the compound co-treated with dorsomorphin co-treated with 4-(5-benzo(1,3)dioxol-5-yl-4-pyridin-2-yl-1H-imidazol-2-yl)benzamide] results in increased expression of ZFHX4-AS1 mRNA (PMID 27188386)
- [NOG protein co-treated with the compound co-treated with dorsomorphin co-treated with 4-(5-benzo(1,3)dioxol-5-yl-4-pyridin-2-yl-1H-imidazol-2-yl)benzamide] results in increased expression of ZFP36 mRNA (PMID 27188386)
- [NOG protein co-treated with the compound co-treated with dorsomorphin co-treated with 4-(5-benzo(1,3)dioxol-5-yl-4-pyridin-2-yl-1H-imidazol-2-yl)benzamide] results in increased expression of ZFPM2 mRNA (PMID 27188386)
- [NOG protein co-treated with the compound co-treated with dorsomorphin co-treated with 4-(5-benzo(1,3)dioxol-5-yl-4-pyridin-2-yl-1H-imidazol-2-yl)benzamide] results in increased expression of ZIC3 mRNA (PMID 27188386)
- [NOG protein co-treated with the compound co-treated with dorsomorphin co-treated with 4-(5-benzo(1,3)dioxol-5-yl-4-pyridin-2-yl-1H-imidazol-2-yl)benzamide] results in increased expression of ZMAT3 mRNA (PMID 27188386)
- [NOG protein co-treated with the compound co-treated with dorsomorphin co-treated with 4-(5-benzo(1,3)dioxol-5-yl-4-pyridin-2-yl-1H-imidazol-2-yl)benzamide] results in increased expression of ZNF488 mRNA (PMID 27188386)
- [NOG protein co-treated with the compound co-treated with dorsomorphin co-treated with 4-(5-benzo(1,3)dioxol-5-yl-4-pyridin-2-yl-1H-imidazol-2-yl)benzamide] results in increased expression of ZNF547 mRNA (PMID 27188386)
- [NOG protein co-treated with the compound co-treated with dorsomorphin co-treated with 4-(5-benzo(1,3)dioxol-5-yl-4-pyridin-2-yl-1H-imidazol-2-yl)benzamide] results in increased expression of ZNF561 mRNA (PMID 27188386)
- [NOG protein co-treated with the compound co-treated with dorsomorphin co-treated with 4-(5-benzo(1,3)dioxol-5-yl-4-pyridin-2-yl-1H-imidazol-2-yl)benzamide] results in increased expression of ZNF600 mRNA (PMID 27188386)
- [NOG protein co-treated with the compound co-treated with dorsomorphin co-treated with 4-(5-benzo(1,3)dioxol-5-yl-4-pyridin-2-yl-1H-imidazol-2-yl)benzamide] results in increased expression of ZNF703 mRNA (PMID 27188386)
- [NOG protein co-treated with the compound co-treated with dorsomorphin co-treated with 4-(5-benzo(1,3)dioxol-5-yl-4-pyridin-2-yl-1H-imidazol-2-yl)benzamide] results in increased expression of ZNF750 mRNA (PMID 27188386)
- [NOG protein co-treated with the compound co-treated with dorsomorphin co-treated with 4-(5-benzo(1,3)dioxol-5-yl-4-pyridin-2-yl-1H-imidazol-2-yl)benzamide] results in increased expression of ZNF83 mRNA (PMID 27188386)
- [NOG protein co-treated with the compound co-treated with dorsomorphin co-treated with 4-(5-benzo(1,3)dioxol-5-yl-4-pyridin-2-yl-1H-imidazol-2-yl)benzamide] results in increased expression of ZNRF3 mRNA (PMID 27188386)
- the compound inhibits the reaction [TGFB1 protein results in increased phosphorylation of SMAD3 protein] (PMID 31652400)

Effects on cell and tissue processes:
- the compound affects ATP biosynthetic process, in HCT116 Cells (PMID 35435491)
- the compound metabolite affects ATP biosynthetic process, in HCT116 Cells (PMID 35435491)
- the compound results in decreased cellular metabolic process, in Embryo, Mammalian, Neural Stem Cells, Cells, Cultured (PMID 31652400)
- the compound results in decreased cellular metabolic process, in Kidney Tubules, Proximal, Cell Line (PMID 31686351)
- the compound affects reactive oxygen species metabolic process, in Kidney Tubules, Proximal, Cell Line (PMID 31686351)
- [the compound affects reactive oxygen species metabolic process] which results in increased abundance of Reactive Oxygen Species, in Kidney Tubules, Proximal, Cell Line (PMID 31686351)
- the compound results in decreased respiratory electron transport chain, in Kidney Tubules, Proximal, Cells, Cultured, Mitochondria (PMID 25926417)

Compound: Phenylmercuric Acetate (MeSH D010662)
